Ankrd27 (MGI:MGI:2444103)
Organism: Mus musculus
Type: Gene Ontology causal activity model

Annotated activities:
- Ankrd27 has guanyl-nucleotide exchange factor activity [GO_REF:0000008]
- Ankrd27 acts causally upstream of or within early endosome to late endosome transport [GO_REF:0000008]
Other statements:
- Ankrd27 (located in early endosome) [GO_REF:0000008]